Proposed mechanism of gene regulation in response to extracellular and intracellular dsRNA stimulation
Differential utilization of NF-kappaB RELA and RELB in response to extracellular versus intracellular polyIC stimulation in HT1080 cells. James J Yun, et al. BMC Immunol. 2011;12:15-15. PMC3048558, F7

Proposed mechanism of gene regulation in response to extracellular and intracellular dsRNA stimulation. TLR3-mediated extracellular dsRNA signaling pathway activates IFNB and inflammatory genes through NF-kB RELA but the subsequent activation of RELA by secondary signals is inhibited by RELB (left panel). On the other hand, secondary signals induced by the activation of NF-kB RELA in the intracellular dsRNA signaling pathway are not inhibited by RELB resulting in a positive feedback loop of RELA activation leading to powerful activation of IFNB and inflammatory genes (right panel).

Text mining of the figure suggests these Homo sapiens genes: TLR3, RELB, RELA
